# Trpm3 (transient receptor potential cation channel, subfamily M, member 3)

Organism: Mus musculus
Source: PhosphoSitePlus regulatory sites

Modified sites with a known effect (1):
- S1184 phosphorylation: CRWRKHEsDQDERDY | function: activity, inhibited | PMID 34884938

Protein type: Channel, cation; Membrane protein, integral; Membrane protein, multi-pass
UniProt: J9SQF3-9
